Predicted human protein complexes, hu.MAP 2.0, confidence level 3 of 5 (1 is the highest)

Complex 03543: POTEB2, TRIM23, SLAIN1, POTED, POTEC
Complex 03548: MYO5B, NAT14, PEX19
Complex 03549: ZC3HAV1, H1-3, PPAN
Complex 03556: TAP2, TAP1
Complex 03567: RALGPS1, RALGPS2
Complex 03595: DAB2IP, ASNSD1, RFPL1, RFPL2, RFPL3
Complex 03629: TIMM10B, AGK
Complex 03640: SPATA2, FGL2
Complex 03657: EIF5, NACA
Complex 03671: ZNF512, GLYR1
Complex 03676: AP2A1, CLTB
Complex 03679: TEAD2, TEAD4, TEAD1, YAP1
Complex 03684: SH3PXD2A, ZNF764, NEBL
Complex 03690: PITPNB, VCL
Complex 03710: GINS4, GINS1, GINS3, GINS2
Complex 03714: PRDX2, ACLY, PKM
Complex 03723: MTHFD1, IDH2, ENO3
Complex 03740: ULBP1, ULBP3
Complex 03741: ANKRD44, NOTCH2, PPP6R1
Complex 03768: CTTNBP2NL, PPP2CB, STRIP1, SLMAP, STRN4, STRN3, MOB4, STRN
Complex 03779: EEF1A1, EEF1G, CARS1, MATR3
Complex 03786: RUNX1T1, PRDM14
Complex 03791: HSD17B8, SARS1, MOCOS, CBR4
Complex 03799: ZNF836, ZNF561, ZNF562
Complex 03806: PRELID3B, PRELID3A, PRELID1, TRIAP1
Complex 03813: GMNN, CDT1
Complex 03820: SLC33A1, SLC7A1
Complex 03823: TRIM69, ANXA9
Complex 03837: TMEM9B, CLCN5
Complex 03844: MYBBP1A, DDX50, DDX21
Complex 03866: WASHC2A, IER3IP1, WASHC3, MGAT4A, HSBP1
Complex 03871: WDR5B, ZNRF2
Complex 03876: ACBD5, CNGA3
Complex 03884: GNAO1, GNAI3, GNAI2
Complex 03887: SPINDOC, SPIN3
Complex 03902: MYBBP1A, NOP56, GNL3
Complex 03907: INTS3, NABP2, INIP
Complex 03922: AKR1D1, HAGH, GPI
Complex 03931: HMG20A, KDM1A, PHF14, BMP10, RCOR3, ZC4H2
Complex 03943: SNRPB, CMTR2, SNRPG, SNRPE